# Dimethylenetriurea
KEGG compound C06385

Properties:
Formula: C5H12N6O3
Exact mass: 204.0971
Mol weight: 204.19

Cross-references:
PubChem: 8621
ChEBI: 4621
NIKKAJI: J393.559K
